Monodemalonylsalvianin (cpd09272) in ModelSEED biochemistry

formula C39H37O21, charge -1, mass 840.0; SMILES O=C1C=CC(=C2Oc3cc(O)cc(O[C@@H]4O[C@H](COC(=O)CC(=O)[O-])[C@@H](O)[C@H](O)[C@H]4O)c3C=C2O[C@@H]2O[C@H](C[O+]=C([O-])C=Cc3ccc(O)c(O)c3)[C@@H](O)[C@H](O)[C@H]2O)C=C1; InChIKey HWGACSBPJIKSNP-KMKFZPLVSA-M

Synonyms: 3-({6-O-[(2E)-3-(3,4-dihydroxyphenyl)prop-2-enoyl]-beta-D-glucopyranosyl}oxy)-7-hydroxy-2-(4-hydroxyphenyl)-7-oxidochromenium-5-yl 6-O-(carboxylatoacetyl)-beta-D-glucopyranoside; 4'''-Demalonylsalvianin; 4'''-demalonylsalvianin; pelargonidin 3-O-(6-caffeoyl-beta-D-glucoside) 5-O-(6-O-malonyl-beta-D-glucoside)

KEGG C12641; MetaCyc CPD-7141; ChEBI 58638

Formed in:
- Malonyl-CoA + Bisdemalonylsalvianin <=> CoA + Monodemalonylsalvianin (rxn04614, EC 2.3.1.172)
Consumed in:
- Malonyl-CoA + Monodemalonylsalvianin <=> CoA + Salvianin (rxn04615, EC 2.3.1.-, 2.3.1.214)